Reaction: Tribromobisphenol A <=> Dibromobisphenol A + Hydrobromic acid
KEGG reaction R06877

[Equation]
Tribromobisphenol A <=> Dibromobisphenol A + Hydrobromic acid

[Compounds]
- Tribromobisphenol A (C13621, C15H13Br3O2)
- Dibromobisphenol A (C13622, C15H14Br2O2)
- Hydrobromic acid (C13645, HBr)

[Substrate-product pairs]
- Tribromobisphenol A / Dibromobisphenol A (RC00949)

[Pathways]
- Bisphenol degradation (map00363)
- Microbial metabolism in diverse environments (map01120)

[Enzymes]
- (EC 1.97.1.-)

[Comment]
- 3,3',5-tribromobisphenol A reductive dehalogenase
